Complex: MC2R-NUP50 complex
Species: Homo sapiens
Database: CORUM
Description: Stimulation of H295R cells with ACTH was followed by a gradual translocation of the Nup50-MC2R complex from the membrane to the nucleus after 30 min (PMID: 17625072).
Functions: intracellular protein transport; G protein-coupled receptor signaling pathway
Cell line: H295R cells
Purification: coimmunoprecipitation; gst pull down
Reference: PMID 17625072

Subunits (2):
- NUP50 (nucleoporin 50): Nuclear pore complex protein Nup50
- MC2R (melanocortin 2 receptor): Adrenocorticotropic hormone receptor
